Leucocyanidin oxygenase (Leucoanthocyanidin dioxygenase, LDOX, UniProt Q96323)

Organism: Arabidopsis thaliana
Cofactors: Ascorbic acid, Fe2+
EC: 1.14.20.4

Function:
Involved in anthocyanin and protoanthocyanidin biosynthesis by catalyzing the oxidation of leucoanthocyanidins into anthocyanidins. Possesses low flavonol synthase activity in vitro towards dihydrokaempferol and dihydroquercetin producing kaempferol and quercitin, respectively.

Reactions catalysed:
Leucopelargonidin + Oxoglutaric acid + Oxygen => Pelargonidin + Succinic acid + Carbon dioxide + 2 Water
Leucocyanidin + Oxoglutaric acid + Oxygen + Hydrogen Ion => Cyanidin + Succinic acid + Carbon dioxide + 2 Water
Leucopelargonidin + Oxoglutaric acid + Oxygen => Aromadendrin + Succinic acid + Carbon dioxide + Water
Leucocyanidin + Oxoglutaric acid + Oxygen => Taxifolin + Succinic acid + Carbon dioxide + Water